SELPLG (Homo sapiens): relations recorded in Comparative Toxicogenomics Database

SELPLG is affected by (-)-epigallocatechin 3-gallate [PMID 22079256]; 2,2',5,5'-tetrachlorobiphenyl [PMID 36804509]; 4-\{[(5,5,8,8-tetramethyl-5,6,7,8-tetrahydronaphthalen-2-yl)carbonyl]amino\}benzoic acid [PMID 16982809]; Arsenic Trioxide [PMID 15894607]; N(alpha)-methyl-L-tryptophan [PMID 31054353]; Rosiglitazone [PMID 16982809]; S-(1,2-dichlorovinyl)-L-cysteine [PMID 35811015]; all-trans-retinoic acid [PMID 15894607, 33167477]; alpha-Neup5Ac-(2->3)-beta-D-Galp-(1->4)-[alpha-L-Fucp-(1->3)]-D-GlcpNAc; aristolochic acid A [PMID 33212167]; arsenite(3-) [PMID 23974009]; atrazine [PMID 18585445, 22378314]; benzo[a]pyrene [PMID 27901495]; benzo[e]pyrene [PMID 30157460]; butanal [PMID 26079696]; cadmium atom [PMID 35301059]; calcitriol [PMID 26485663]; cisplatin [PMID 27392435]; daidzein [PMID 27424125]; daidzein 7-O-beta-D-glucoside [PMID 27424125]; disodium selenite [PMID 18175754]; genistein [PMID 27424125]; genistein 7-O-beta-D-glucoside [PMID 27424125]; glycitein [PMID 27424125]; glycitin [PMID 27424125].
SELPLG is affected by hydralazine [PMID 17183730]; iron(2+) sulfate (anhydrous) [PMID 21540303]; isotretinoin [PMID 20436886]; methapyrilene [PMID 30157460]; methyl methanesulfonate [PMID 23649840]; nickel atom [PMID 23195993, 24768652, 25583101]; paracetamol [PMID 29067470]; potassium chromate [PMID 22079256]; silicon dioxide [PMID 25351596, 29341224, 32721576]; sunitinib [PMID 31533062]; urethane [PMID 28818685]; valproic acid [PMID 17183730]; zinc dichloride [PMID 21540303].